Organism: Homo sapiens

Steps:

Step 1. TTPA transports alpha-TOH from lysosomal membrane to plasma membrane
alpha-TOH [lysosomal membrane] → alpha-TOH [plasma membrane]
Catalyst: TTPA [cytosol], lipid transfer activity
Alpha-tocopherol (alpha-TOH) is the major form of fat-soluble vitamin E in humans. It functions as an antioxidant to protect plasma lipoproteins and cell membranes. It is secreted from the liver into the bloodstream, a process mediated by alpha-tocopherol transfer protein (TTPA, TPP1), a cytosolic protein highly expressed in liver and placenta (Arita et al. 1995, Kostner et al. 1995). The main function of TTPA is to maintain normal alpha-TOH concentrations in the plasma and extrahepatic tissues by binding and facilitating the transport of alpha-TOH from lysosomes to the plasma membrane followed by the continuous export of alpha-TOH from the liver to the plasma (Traber et al. 1994, Qian et al. 2005; reviews Kono & Arai 2015, Schmolz et al. 2016).
Where:
  alpha-TOH = (R,R,R)-alpha-tocopherol
References, PMID: 7832785, 16024914, 7887897, 26981194, 25262571, 7937827

Participating genes (1): TTPA

Pathway: Vitamin E transport
Reactome R-HSA-8877627; GO: vitamin E metabolic process (GO:0042360)

Parent pathway: Metabolism of fat-soluble vitamins

Vitamins A, D, E and K are lipophilic compounds, the so-called fat-soluble vitamins. Because of their lipophilicity, fat-soluble vitamins are solubilised and transported by intracellular carrier proteins to exert their actions. Alpha-tocopherol, the main form of vitamin E found in the body, is transported by alpha-tocopherol transfer protein (TTPA) in hepatic cells (Kono & Arai 2015, Schmolz et al. 2016).
References, PMID: 26981194, 25262571